A mathematical model (Homo sapiens)

Compartments: Neuron (size 1) BTO:0000938

Species
- As: initial 0.006; UniProt P37840 SNCA. α-syn monomer concentration in the soma
- Bs: initial 0; UniProt P37840 SNCA. α-syn concentration in the misfolded state in the soma
- Asyn: initial 0; UniProt P37840 SNCA. α-syn monomer concentration in the synapse
- Bsyn: initial 0; UniProt P37840 SNCA. α-syn concentration in the misfolded state in the synapse

Reactions
1. R1: (nothing) => As
   rate = default_compartment * Function_for_R1(qA, default_compartment)
2. R2: As => (nothing)
   rate = default_compartment * Function_for_R2(As, k1, default_compartment)
3. R3: As => (nothing)
   modifier: Bs (raises the rate)
   rate = default_compartment * Function_for_R3(As, Bs, k2, default_compartment)
4. R4: As => (nothing)
   rate = default_compartment * Function_for_R4(As, TAh1, default_compartment)
5. R5: As => (nothing)
   rate = default_compartment * Function_for_R5(As, nA, Vs, default_compartment)
6. R6: (nothing) => Bs
   rate = default_compartment * Function_for_R6(QBs, default_compartment)
7. R7: (nothing) => Bs
   modifier: As (raises the rate)
   rate = default_compartment * Function_for_R7(As, k1, default_compartment)
8. R8: (nothing) => Bs
   modifier: As (raises the rate)
   rate = default_compartment * Function_for_R8(As, Bs, k2, default_compartment)
9. R9: Bs => (nothing)
   rate = default_compartment * Function_for_R9(Bs, TBh1, default_compartment)
10. R10: (nothing) => Asyn
   modifier: As (raises the rate)
   rate = default_compartment * Function_for_R10(As, nA, Vsyn, default_compartment)
11. R11: Asyn => (nothing)
   rate = default_compartment * Function_for_R11(Asyn, k1, default_compartment)
12. R12: Asyn => (nothing)
   modifier: Bsyn (raises the rate)
   rate = default_compartment * Function_for_R12(Asyn, Bsyn, k2, default_compartment)
13. R13: Asyn => (nothing)
   rate = default_compartment * Function_for_R13(Asyn, TAh1, default_compartment)
14. R14: (nothing) => Bsyn
   rate = default_compartment * Function_for_R14(QBsyn, default_compartment)
15. R15: (nothing) => Bsyn
   modifier: Asyn (raises the rate)
   rate = default_compartment * Function_for_R15(Asyn, k1, default_compartment)
16. R16: (nothing) => Bsyn
   modifier: Asyn (raises the rate)
   rate = default_compartment * Function_for_R16(Asyn, Bsyn, k2, default_compartment)
17. R17: Bsyn => (nothing)
   rate = default_compartment * Function_for_R17(Bsyn, TBh1, default_compartment)

Functions
- Function_for_R8(As, Bs, ModelValue_2, default_compartment) = ModelValue_2 * As * Bs / default_compartment
- Function_for_R17(Bsyn, ModelValue_7, default_compartment) = Bsyn * ln(2) / ModelValue_7 / default_compartment
- Function_for_R1(ModelValue_3, default_compartment) = ModelValue_3 / default_compartment
- Function_for_R5(As, ModelValue_0, ModelValue_8, default_compartment) = ModelValue_0 * As / ModelValue_8 / default_compartment
- Function_for_R9(Bs, ModelValue_7, default_compartment) = Bs * ln(2) / ModelValue_7 / default_compartment
- Function_for_R2(As, ModelValue_1, default_compartment) = ModelValue_1 * As / default_compartment
- Function_for_R16(Asyn, Bsyn, ModelValue_2, default_compartment) = ModelValue_2 * Asyn * Bsyn / default_compartment
- Function_for_R15(Asyn, ModelValue_1, default_compartment) = ModelValue_1 * Asyn / default_compartment
- Function_for_R4(As, ModelValue_6, default_compartment) = As * ln(2) / ModelValue_6 / default_compartment
- Function_for_R11(Asyn, ModelValue_1, default_compartment) = ModelValue_1 * Asyn / default_compartment
- Function_for_R6(ModelValue_4, default_compartment) = ModelValue_4 / default_compartment
- Function_for_R12(Asyn, Bsyn, ModelValue_2, default_compartment) = ModelValue_2 * Asyn * Bsyn / default_compartment
- Function_for_R7(As, ModelValue_1, default_compartment) = ModelValue_1 * As / default_compartment
- Function_for_R13(Asyn, ModelValue_6, default_compartment) = Asyn * ln(2) / ModelValue_6 / default_compartment
- Function_for_R14(ModelValue_5, default_compartment) = ModelValue_5 / default_compartment
- Function_for_R3(As, Bs, ModelValue_2, default_compartment) = ModelValue_2 * As * Bs / default_compartment
- Function_for_R10(As, ModelValue_0, ModelValue_9, default_compartment) = ModelValue_0 * As / ModelValue_9 / default_compartment

Parameters
nA = 2.91e-20; k1 = 3e-07; k2 = 2e-09; qA = 4.17e-08; QBs = 0; QBsyn = 0; TAh1 = 72000; TBh1 = 720000; Vs = 4.19e-15; Vsyn = 4.19e-15; t1 = 0; t2 = 0

This is Kuznetsov2016(II) - α-syn aggregation kinetics in Parkinson's Disease (BioModels BIOMD0000000615).

Organism: Homo sapiens
Publication: PMID 27211070
Annotated as: GO:0070841

Kuznetsov2016(II) - α-syn aggregation kinetics in Parkinson's
This theoretical model uses 2-step Finke-Watzky (FW) kinetics todescribe the production, misfolding, aggregation, transport and degradation of α-syn that may lead to Parkinson's Disease (PD). Deregulated α-syn degradation is predicted to be crucialfor PD pathogenesis.
This model is described in the article:
What can trigger the onset of Parkinson's disease - A modeling study based on a compartmental model of α-synuclein transport and aggregation in neurons.
Kuznetsov IA, Kuznetsov AV.
Math Biosci 2016 Aug; 278: 22-29
Abstract:
The aim of this paper is to develop a minimal model describing events leading to the onset of Parkinson's disease (PD). The model accounts for α-synuclein (α-syn) production in the soma, transport toward the synapse, misfolding, and aggregation. The production and aggregation of polymeric α-syn is simulated using a minimalistic 2-step Finke-Watzky model. We utilized the developed model to analyze what changes in a healthy neuron are likely to lead to the onset of α-syn aggregation. We checked the effects of interruption of α-syn transport toward the synapse, entry of misfolded (infectious) α-syn into the somatic and synaptic compartments, increasing the rate of α-syn synthesis in the soma, and failure of α-syn degradation machinery. Our model suggests that failure of α-syn degradation machinery is probably the most likely cause for the onset of α-syn aggregation leading to PD.